Mechanism underlying resistance to 5-fluorouracil and its reversal by the inhibition of thymidine phosphorylase in breast cancer cells
The mechanism underlying resistance to 5-fluorouracil and its reversal by the inhibition of thymidine phosphorylase in breast cancer cells. Ryutaro Mori, et al. Oncol Lett. 2022 Sep;24(3):311. PMC9353785, F6

Diagram for the mechanism underlying resistance to 5-FU and the synthesis of dTMP in 5-FU-resistant breast cancer cells. (A) In MCF-7 cells, FdUMP is synthesized through the OPRT-RR pathway and reduced through the TP-TK pathway. After the acquisition of resistance to 5-FU, synthesis of FdUMP was decreased, and reduction of FdUMP was increased. As described in the results, (B) in MCF-7 and MCF-7/5UR cells, dTMP is synthesized only through the de novo pathway. (C) In MDA-MB-231 cells, FdUMP was synthesized mainly through the TP-TK pathway, although some FdUMP was synthesized through the OPRT-RR pathway. After the acquisition of resistance to 5-FU, the synthesis of FdUMP through the TP-TK pathway disappeared. (D) In MDA-MB-231 and MDA-MB-231/5-FUR cells, the synthesis of dTMP occurred mainly through the salvage pathway. 5-FU, 5-fluorouracil; dT, thymidine; dTMP, deoxythymidine monophosphate; dUMP, deoxyuridine monophosphate; FdU, fluoro-deoxyuridine; FdUMP, fluoro-deoxyuridine monophosphate; FUMP, fluoro-uridine monophosphate; NT, nucleotidase; OPRT, orotate phosphoribosyl transferase; RR, ribonucleotide reductase; TK, thymidine kinase; TP, thymidine phosphorylase; TS, thymidylate synthase; UMP, uridine monophosphate.
